eluxadoline
Mus musculus, Comparative Toxicogenomics Database, MeSH C583636

Interactions in context:
- OPRD1 protein affects the susceptibility to eluxadoline (PMID 25261794)
